Organism: Oryza sativa subsp. japonica (Rice)

Member: Molybdenum cofactor sulfurase, gene MCSU3 (Os06g0670000), UniProt Q655R6, EC 2.8.1.9
  Mo-molybdopterin + L-cysteine + AH2 = thio-Mo-molybdopterin + L-alanine + A + H2O [RHEA:42636]
  Cofactors: pyridoxal 5'-phosphate
  Function: Sulfurates the molybdenum cofactor. Sulfation of molybdenum is essential for xanthine dehydrogenase (XDH) and aldehyde oxidase (ADO) enzymes in which molybdenum cofactor is liganded by 1 oxygen and 1 sulfur atom in active form.
  Evidence for the pathway: by similarity
Member: Molybdopterin synthase catalytic subunit, gene MOCS2 (Os02g0140300), UniProt Q6Z2X3, EC 2.8.1.12
  2 [molybdopterin-synthase sulfur-carrier protein]-C-terminal-Gly-aminoethanethioate + cyclic pyranopterin phosphate + H2O = molybdopterin + 2 [molybdopterin-synthase sulfur-carrier protein]-C-terminal Gly-Gly + 2 H(+) [RHEA:26333]
  Location: Cytoplasm
  Evidence for the pathway: by sequence model
Member: Adenylyltransferase and sulfurtransferase MOCS3, gene MOCS3 (Os02g0804600), UniProt A3ACF3, EC 2.7.7.80, 2.8.1.11
  [molybdopterin-synthase sulfur-carrier protein]-C-terminal Gly-Gly + ATP + H(+) = [molybdopterin-synthase sulfur-carrier protein]-C-terminal Gly-Gly-AMP + diphosphate [RHEA:43616]
  [molybdopterin-synthase sulfur-carrier protein]-C-terminal Gly-Gly-AMP + S-sulfanyl-L-cysteinyl-[cysteine desulfurase] + AH2 = [molybdopterin-synthase sulfur-carrier protein]-C-terminal-Gly-aminoethanethioate + L-cysteinyl-[cysteine desulfurase] + A + AMP + 2 H(+) [RHEA:48612]
  Cofactors: Zn(2+)
  Location: Cytoplasm, cytosol
  Function: Plays a central role in 2-thiolation of mcm(5)S(2)U at tRNA wobble positions of cytosolic tRNA(Lys), tRNA(Glu) and tRNA(Gln). Also essential during biosynthesis of the molybdenum cofactor. Acts by mediating the C-terminal thiocarboxylation of sulfur carriers URM1 and MOCS2A. Its N-terminus first activates URM1 and MOCS2A as acyl-adenylates (-COAMP), then the persulfide sulfur on the catalytic cysteine is transferred to URM1 and MOCS2A to form thiocarboxylation (-COSH) of their C-terminus. The reaction probably involves hydrogen sulfide that is generated from the persulfide intermediate and that acts as a nucleophile towards URM1 and MOCS2A. Subsequently, a transient disulfide bond is formed. Does not use thiosulfate as sulfur donor; NFS1 probably acting as a sulfur donor for thiocarboxylation reactions.
  Evidence for the pathway: by sequence model
Member: Molybdopterin synthase sulfur carrier subunit, gene Os02g0558300, UniProt Q6YVX4
  Location: Cytoplasm
  Function: Acts as a sulfur carrier required for molybdopterin biosynthesis. Component of the molybdopterin synthase complex that catalyzes the conversion of precursor Z into molybdopterin by mediating the incorporation of 2 sulfur atoms into precursor Z to generate a dithiolene group. In the complex, serves as sulfur donor by being thiocarboxylated (-COSH) at its C-terminus by MOCS3. After interaction with MOCS2B, the sulfur is then transferred to precursor Z to form molybdopterin.
  Evidence for the pathway: by sequence model

Pathway: molybdopterin biosynthesis (cofactor biosynthesis) in Oryza sativa subsp. japonica (Rice).
